miR‐218 could inhibit OSCC proliferation, migration, invasion, EMT and liver metastasis through the TGF‐B signalling pathway by regulating GREM1
Role of miR‐218‐GREM1 axis in epithelial‐mesenchymal transition of oral squamous cell carcinoma: An in vivo and vitro study based on microarray data. Yanpeng Wang, et al. J Cell Mol Med. 2020 Dec;24(23):13824-13836. PMC7754042, F7

miR‐218 could inhibit OSCC proliferation, migration, invasion, EMT and liver metastasis through the TGF‐β signalling pathway by regulating GREM1. Thus, miR‐218 can serve as a cancer suppressor in OSCC and a potential predictor for the prognosis of OSCC

Text mining of the figure suggests these Homo sapiens genes: SMAD4, GREM1, CDH1
